MNXR95137: Long-chain-fatty-acid-[acyl-carrier-protein] ligase (18:1(9Z))

Reaction: diphosphate (MNXM11) + Cis-octadec-9-enoyl-[acyl-carrier protein] ((9Z)-n-C18:1) (MNXM146128) + AMP (MNXM728294) = (9Z)-octadecenoate (MNXM1364393) + ATP (MNXM3) + acyl carrier protein
Not balanced or not checked.
Compounds:
- diphosphate (MNXM11; chebi:33019), HO7P2, charge -3, SMILES [H]OP(=O)([O-])OP(=O)([O-])[O-]
- Cis-octadec-9-enoyl-[acyl-carrier protein] ((9Z)-n-C18:1) (MNXM146128; biggM:octe9ACP)
- AMP (MNXM728294; chebi:456215), C10H12N5O7P, charge -2, SMILES NC1=NC=NC2=C1N=CN2[C@@H]1O[C@H](COP(=O)([O-])[O-])[C@@H](O)[C@H]1O
- (9Z)-octadecenoate (MNXM1364393; chebi:30823), C18H33O2, charge -1, SMILES CCCCCCCC/C=C\CCCCCCCC(=O)[O-]
- ATP (MNXM3; chebi:30616), C10H12N5O13P3, charge -4, SMILES NC1=NC=NC2=C1N=CN2[C@@H]1O[C@H](COP(=O)([O-])OP(=O)([O-])OP(=O)([O-])[O-])[C@@H](O)[C@H]1O
- acyl carrier protein (named as in the source reaction)

The same reaction in each source database:
- BiGG AACP1819ZS (Long-chain-fatty-acid-[acyl-carrier-protein] ligase (18:1(9Z))): AMP C10H12N5O7P + H+ + Cis-octadec-9-enoyl-[acyl-carrier protein] ((9Z)-n-C18:1) + Diphosphate = Acyl carrier protein + ATP C10H12N5O13P3 + Octadecenoate (18:1(9Z))
